SBML model, repository arakkkkk/testrepo: Sivakumar2011 - Notch Signaling Pathway (part 3 of 5)

Organism: Mammalia
Publication: PMID 21978399
Annotated as: GO:0007219

Sivakumar2011 - Notch Signaling Pathway
Notch is a transmembrane receptor that mediates local cell-cell communication and coordinates a signaling cascade. It plays a key role in modulating cell fate decisions throughout the development of invertebrate and vertebrate species and the misregulation leads to a number of human diseases.
References:
Notch signaling: from the outside in.
Notch signaling in hematopoiesis and early lymphocyte development.
An overview of the Notch signalling pathway.
Notch and cancer: best to avoid the ups and downs.
Notch signaling: control of cell communication and cell fate.
This model is described in the article:
A systems biology approach to model neural stem cell regulation by notch, shh, wnt, and EGF signaling pathways.
Sivakumar KC, Dhanesh SB, Shobana S, James J, Mundayoor S.
Omics: a Journal of Integrative Biology. 2011; 15(10):729-737
Abstract:
The Notch, Sonic Hedgehog (Shh), Wnt, and EGF pathways have long been known to influence cell fate specification in the developing nervous system. Here we attempted to evaluate the contemporary knowledge about neural stem cell differentiation promoted by various drug-based regulations through a systems biology approach. Our model showed the phenomenon of DAPT-mediated antagonism of Enhancer of split [E(spl)] genes and enhancement of Shh target genes by a SAG agonist that were effectively demonstrated computationally and were consistent with experimental studies. However, in the case of model simulation of Wnt and EGF pathways, the model network did not supply any concurrent results with experimental data despite the fact that drugs were added at the appropriate positions. This paves insight into the potential of crosstalks between pathways considered in our study. Therefore, we manually developed a map of signaling crosstalk, which included the species connected by representatives from Notch, Shh, Wnt, and EGF pathways and highlighted the regulation of a single target gene, Hes-1, based on drug-induced simulations. These simulations provided results that matched with experimental studies. Therefore, these signaling crosstalk models complement as a tool toward the discovery of novel regulatory processes involved in neural stem cell maintenance, proliferation, and differentiation during mammalian central nervous system development. To our knowledge, this is the first report of a simple crosstalk map that highlights the differential regulation of neural stem cell differentiation and underscores the flow of positive and negative regulatory signals modulated by drugs.

126. trans_reOR0_8: trans_GNb3Fa;Notch_:8/;Notch_:9/GNb3Fa;Notch_:12 => trans_GNb3Fa;Notch_:8/Fa;Notch_:9/GNb3Fa;Notch_:12
   modifier: trans_OFUT1 (raises the rate)
   rate = OFUT1_kf_OR0_8 * s1_trans_OFUT1 * s1_trans_sO20 / ((1 + s1_cis_sO0 / OFUT1_Km_OR0_8 + s1_medial_sO0 / OFUT1_Km_OR0_8 + s1_trans_sO0 / OFUT1_Km_OR0_8) * OFUT1_Km_OR0_8)
127. trans_reOR1_0: trans_;Notch_:8/Fa;Notch_:9/;Notch_:12 => trans_;Notch_:8/GNb3Fa;Notch_:9/;Notch_:12
   modifier: trans_Fringe (raises the rate)
   rate = Fringe_kf_OR1_0 * s1_trans_Fringe * s1_trans_sO3 / ((1 + s1_cis_sO3 / Fringe_Km_OR1_0 + s1_medial_sO3 / Fringe_Km_OR1_0 + s1_trans_sO3 / Fringe_Km_OR1_0) * Fringe_Km_OR1_0)
128. trans_reOR1_1: trans_;Notch_:8/Fa;Notch_:9/Fa;Notch_:12 => trans_;Notch_:8/GNb3Fa;Notch_:9/Fa;Notch_:12
   modifier: trans_Fringe (raises the rate)
   rate = Fringe_kf_OR1_1 * s1_trans_Fringe * s1_trans_sO4 / ((1 + s1_cis_sO3 / Fringe_Km_OR1_1 + s1_medial_sO3 / Fringe_Km_OR1_1 + s1_trans_sO3 / Fringe_Km_OR1_1) * Fringe_Km_OR1_1)
129. trans_reOR1_2: trans_;Notch_:8/Fa;Notch_:9/GNb3Fa;Notch_:12 => trans_;Notch_:8/GNb3Fa;Notch_:9/GNb3Fa;Notch_:12
   modifier: trans_Fringe (raises the rate)
   rate = Fringe_kf_OR1_2 * s1_trans_Fringe * s1_trans_sO5 / ((1 + s1_cis_sO3 / Fringe_Km_OR1_2 + s1_medial_sO3 / Fringe_Km_OR1_2 + s1_trans_sO3 / Fringe_Km_OR1_2) * Fringe_Km_OR1_2)
130. trans_reOR1_3: trans_Fa;Notch_:8/Fa;Notch_:9/;Notch_:12 => trans_Fa;Notch_:8/GNb3Fa;Notch_:9/;Notch_:12
   modifier: trans_Fringe (raises the rate)
   rate = Fringe_kf_OR1_3 * s1_trans_Fringe * s1_trans_sO12 / ((1 + s1_cis_sO3 / Fringe_Km_OR1_3 + s1_medial_sO3 / Fringe_Km_OR1_3 + s1_trans_sO3 / Fringe_Km_OR1_3) * Fringe_Km_OR1_3)
131. trans_reOR1_4: trans_Fa;Notch_:8/Fa;Notch_:9/Fa;Notch_:12 => trans_Fa;Notch_:8/GNb3Fa;Notch_:9/Fa;Notch_:12
   modifier: trans_Fringe (raises the rate)
   rate = Fringe_kf_OR1_4 * s1_trans_Fringe * s1_trans_sO13 / ((1 + s1_cis_sO3 / Fringe_Km_OR1_4 + s1_medial_sO3 / Fringe_Km_OR1_4 + s1_trans_sO3 / Fringe_Km_OR1_4) * Fringe_Km_OR1_4)
132. trans_reOR1_5: trans_Fa;Notch_:8/Fa;Notch_:9/GNb3Fa;Notch_:12 => trans_Fa;Notch_:8/GNb3Fa;Notch_:9/GNb3Fa;Notch_:12
   modifier: trans_Fringe (raises the rate)
   rate = Fringe_kf_OR1_5 * s1_trans_Fringe * s1_trans_sO14 / ((1 + s1_cis_sO3 / Fringe_Km_OR1_5 + s1_medial_sO3 / Fringe_Km_OR1_5 + s1_trans_sO3 / Fringe_Km_OR1_5) * Fringe_Km_OR1_5)
133. trans_reOR1_6: trans_GNb3Fa;Notch_:8/Fa;Notch_:9/;Notch_:12 => trans_GNb3Fa;Notch_:8/GNb3Fa;Notch_:9/;Notch_:12
   modifier: trans_Fringe (raises the rate)
   rate = Fringe_kf_OR1_6 * s1_trans_Fringe * s1_trans_sO21 / ((1 + s1_cis_sO3 / Fringe_Km_OR1_6 + s1_medial_sO3 / Fringe_Km_OR1_6 + s1_trans_sO3 / Fringe_Km_OR1_6) * Fringe_Km_OR1_6)
134. trans_reOR1_7: trans_GNb3Fa;Notch_:8/Fa;Notch_:9/Fa;Notch_:12 => trans_GNb3Fa;Notch_:8/GNb3Fa;Notch_:9/Fa;Notch_:12
   modifier: trans_Fringe (raises the rate)
   rate = Fringe_kf_OR1_7 * s1_trans_Fringe * s1_trans_sO22 / ((1 + s1_cis_sO3 / Fringe_Km_OR1_7 + s1_medial_sO3 / Fringe_Km_OR1_7 + s1_trans_sO3 / Fringe_Km_OR1_7) * Fringe_Km_OR1_7)
135. trans_reOR2_0: trans_;Notch_:8/;Notch_:9/;Notch_:12 => trans_;Notch_:8/;Notch_:9/Fa;Notch_:12
   modifier: trans_OFUT1 (raises the rate)
   rate = OFUT1_kf_OR2_0 * s1_trans_OFUT1 * s1_trans_sO0 / ((1 + s1_cis_sO0 / OFUT1_Km_OR2_0 + s1_medial_sO0 / OFUT1_Km_OR2_0 + s1_trans_sO0 / OFUT1_Km_OR2_0) * OFUT1_Km_OR2_0)
136. trans_reOR2_1: trans_;Notch_:8/Fa;Notch_:9/;Notch_:12 => trans_;Notch_:8/Fa;Notch_:9/Fa;Notch_:12
   modifier: trans_OFUT1 (raises the rate)
   rate = OFUT1_kf_OR2_1 * s1_trans_OFUT1 * s1_trans_sO3 / ((1 + s1_cis_sO0 / OFUT1_Km_OR2_1 + s1_medial_sO0 / OFUT1_Km_OR2_1 + s1_trans_sO0 / OFUT1_Km_OR2_1) * OFUT1_Km_OR2_1)
137. trans_reOR2_2: trans_;Notch_:8/GNb3Fa;Notch_:9/;Notch_:12 => trans_;Notch_:8/GNb3Fa;Notch_:9/Fa;Notch_:12
   modifier: trans_OFUT1 (raises the rate)
   rate = OFUT1_kf_OR2_2 * s1_trans_OFUT1 * s1_trans_sO6 / ((1 + s1_cis_sO0 / OFUT1_Km_OR2_2 + s1_medial_sO0 / OFUT1_Km_OR2_2 + s1_trans_sO0 / OFUT1_Km_OR2_2) * OFUT1_Km_OR2_2)
138. trans_reOR2_3: trans_Fa;Notch_:8/;Notch_:9/;Notch_:12 => trans_Fa;Notch_:8/;Notch_:9/Fa;Notch_:12
   modifier: trans_OFUT1 (raises the rate)
   rate = OFUT1_kf_OR2_3 * s1_trans_OFUT1 * s1_trans_sO9 / ((1 + s1_cis_sO0 / OFUT1_Km_OR2_3 + s1_medial_sO0 / OFUT1_Km_OR2_3 + s1_trans_sO0 / OFUT1_Km_OR2_3) * OFUT1_Km_OR2_3)
139. trans_reOR2_4: trans_Fa;Notch_:8/Fa;Notch_:9/;Notch_:12 => trans_Fa;Notch_:8/Fa;Notch_:9/Fa;Notch_:12
   modifier: trans_OFUT1 (raises the rate)
   rate = OFUT1_kf_OR2_4 * s1_trans_OFUT1 * s1_trans_sO12 / ((1 + s1_cis_sO0 / OFUT1_Km_OR2_4 + s1_medial_sO0 / OFUT1_Km_OR2_4 + s1_trans_sO0 / OFUT1_Km_OR2_4) * OFUT1_Km_OR2_4)
140. trans_reOR2_5: trans_Fa;Notch_:8/GNb3Fa;Notch_:9/;Notch_:12 => trans_Fa;Notch_:8/GNb3Fa;Notch_:9/Fa;Notch_:12
   modifier: trans_OFUT1 (raises the rate)
   rate = OFUT1_kf_OR2_5 * s1_trans_OFUT1 * s1_trans_sO15 / ((1 + s1_cis_sO0 / OFUT1_Km_OR2_5 + s1_medial_sO0 / OFUT1_Km_OR2_5 + s1_trans_sO0 / OFUT1_Km_OR2_5) * OFUT1_Km_OR2_5)
141. trans_reOR2_6: trans_GNb3Fa;Notch_:8/;Notch_:9/;Notch_:12 => trans_GNb3Fa;Notch_:8/;Notch_:9/Fa;Notch_:12
   modifier: trans_OFUT1 (raises the rate)
   rate = OFUT1_kf_OR2_6 * s1_trans_OFUT1 * s1_trans_sO18 / ((1 + s1_cis_sO0 / OFUT1_Km_OR2_6 + s1_medial_sO0 / OFUT1_Km_OR2_6 + s1_trans_sO0 / OFUT1_Km_OR2_6) * OFUT1_Km_OR2_6)
142. trans_reOR2_7: trans_GNb3Fa;Notch_:8/Fa;Notch_:9/;Notch_:12 => trans_GNb3Fa;Notch_:8/Fa;Notch_:9/Fa;Notch_:12
   modifier: trans_OFUT1 (raises the rate)
   rate = OFUT1_kf_OR2_7 * s1_trans_OFUT1 * s1_trans_sO21 / ((1 + s1_cis_sO0 / OFUT1_Km_OR2_7 + s1_medial_sO0 / OFUT1_Km_OR2_7 + s1_trans_sO0 / OFUT1_Km_OR2_7) * OFUT1_Km_OR2_7)
143. trans_reOR2_8: trans_GNb3Fa;Notch_:8/GNb3Fa;Notch_:9/;Notch_:12 => trans_GNb3Fa;Notch_:8/GNb3Fa;Notch_:9/Fa;Notch_:12
   modifier: trans_OFUT1 (raises the rate)
   rate = OFUT1_kf_OR2_8 * s1_trans_OFUT1 * s1_trans_sO24 / ((1 + s1_cis_sO0 / OFUT1_Km_OR2_8 + s1_medial_sO0 / OFUT1_Km_OR2_8 + s1_trans_sO0 / OFUT1_Km_OR2_8) * OFUT1_Km_OR2_8)
144. trans_reOR3_0: trans_;Notch_:8/;Notch_:9/Fa;Notch_:12 => trans_;Notch_:8/;Notch_:9/GNb3Fa;Notch_:12
   modifier: trans_Fringe (raises the rate)
   rate = Fringe_kf_OR3_0 * s1_trans_Fringe * s1_trans_sO1 / ((1 + s1_cis_sO3 / Fringe_Km_OR3_0 + s1_medial_sO3 / Fringe_Km_OR3_0 + s1_trans_sO3 / Fringe_Km_OR3_0) * Fringe_Km_OR3_0)
145. trans_reOR3_1: trans_;Notch_:8/Fa;Notch_:9/Fa;Notch_:12 => trans_;Notch_:8/Fa;Notch_:9/GNb3Fa;Notch_:12
   modifier: trans_Fringe (raises the rate)
   rate = Fringe_kf_OR3_1 * s1_trans_Fringe * s1_trans_sO4 / ((1 + s1_cis_sO3 / Fringe_Km_OR3_1 + s1_medial_sO3 / Fringe_Km_OR3_1 + s1_trans_sO3 / Fringe_Km_OR3_1) * Fringe_Km_OR3_1)
146. trans_reOR3_2: trans_;Notch_:8/GNb3Fa;Notch_:9/Fa;Notch_:12 => trans_;Notch_:8/GNb3Fa;Notch_:9/GNb3Fa;Notch_:12
   modifier: trans_Fringe (raises the rate)
   rate = Fringe_kf_OR3_2 * s1_trans_Fringe * s1_trans_sO7 / ((1 + s1_cis_sO3 / Fringe_Km_OR3_2 + s1_medial_sO3 / Fringe_Km_OR3_2 + s1_trans_sO3 / Fringe_Km_OR3_2) * Fringe_Km_OR3_2)
147. trans_reOR3_3: trans_Fa;Notch_:8/;Notch_:9/Fa;Notch_:12 => trans_Fa;Notch_:8/;Notch_:9/GNb3Fa;Notch_:12
   modifier: trans_Fringe (raises the rate)
   rate = Fringe_kf_OR3_3 * s1_trans_Fringe * s1_trans_sO10 / ((1 + s1_cis_sO3 / Fringe_Km_OR3_3 + s1_medial_sO3 / Fringe_Km_OR3_3 + s1_trans_sO3 / Fringe_Km_OR3_3) * Fringe_Km_OR3_3)
148. trans_reOR3_4: trans_Fa;Notch_:8/Fa;Notch_:9/Fa;Notch_:12 => trans_Fa;Notch_:8/Fa;Notch_:9/GNb3Fa;Notch_:12
   modifier: trans_Fringe (raises the rate)
   rate = Fringe_kf_OR3_4 * s1_trans_Fringe * s1_trans_sO13 / ((1 + s1_cis_sO3 / Fringe_Km_OR3_4 + s1_medial_sO3 / Fringe_Km_OR3_4 + s1_trans_sO3 / Fringe_Km_OR3_4) * Fringe_Km_OR3_4)
149. trans_reOR3_5: trans_Fa;Notch_:8/GNb3Fa;Notch_:9/Fa;Notch_:12 => trans_Fa;Notch_:8/GNb3Fa;Notch_:9/GNb3Fa;Notch_:12
   modifier: trans_Fringe (raises the rate)
   rate = Fringe_kf_OR3_5 * s1_trans_Fringe * s1_trans_sO16 / ((1 + s1_cis_sO3 / Fringe_Km_OR3_5 + s1_medial_sO3 / Fringe_Km_OR3_5 + s1_trans_sO3 / Fringe_Km_OR3_5) * Fringe_Km_OR3_5)
150. trans_reOR3_6: trans_GNb3Fa;Notch_:8/;Notch_:9/Fa;Notch_:12 => trans_GNb3Fa;Notch_:8/;Notch_:9/GNb3Fa;Notch_:12
   modifier: trans_Fringe (raises the rate)
   rate = Fringe_kf_OR3_6 * s1_trans_Fringe * s1_trans_sO19 / ((1 + s1_cis_sO3 / Fringe_Km_OR3_6 + s1_medial_sO3 / Fringe_Km_OR3_6 + s1_trans_sO3 / Fringe_Km_OR3_6) * Fringe_Km_OR3_6)
151. trans_reOR3_7: trans_GNb3Fa;Notch_:8/Fa;Notch_:9/Fa;Notch_:12 => trans_GNb3Fa;Notch_:8/Fa;Notch_:9/GNb3Fa;Notch_:12
   modifier: trans_Fringe (raises the rate)
   rate = Fringe_kf_OR3_7 * s1_trans_Fringe * s1_trans_sO22 / ((1 + s1_cis_sO3 / Fringe_Km_OR3_7 + s1_medial_sO3 / Fringe_Km_OR3_7 + s1_trans_sO3 / Fringe_Km_OR3_7) * Fringe_Km_OR3_7)
152. trans_reOR4_0: trans_;Notch_:8/;Notch_:9/;Notch_:12 => trans_Fa;Notch_:8/;Notch_:9/;Notch_:12
   modifier: trans_OFUT1 (raises the rate)
   rate = OFUT1_kf_OR4_0 * s1_trans_OFUT1 * s1_trans_sO0 / ((1 + s1_cis_sO0 / OFUT1_Km_OR4_0 + s1_medial_sO0 / OFUT1_Km_OR4_0 + s1_trans_sO0 / OFUT1_Km_OR4_0) * OFUT1_Km_OR4_0)
153. trans_reOR4_1: trans_;Notch_:8/;Notch_:9/Fa;Notch_:12 => trans_Fa;Notch_:8/;Notch_:9/Fa;Notch_:12
   modifier: trans_OFUT1 (raises the rate)
   rate = OFUT1_kf_OR4_1 * s1_trans_OFUT1 * s1_trans_sO1 / ((1 + s1_cis_sO0 / OFUT1_Km_OR4_1 + s1_medial_sO0 / OFUT1_Km_OR4_1 + s1_trans_sO0 / OFUT1_Km_OR4_1) * OFUT1_Km_OR4_1)
154. trans_reOR4_2: trans_;Notch_:8/;Notch_:9/GNb3Fa;Notch_:12 => trans_Fa;Notch_:8/;Notch_:9/GNb3Fa;Notch_:12
   modifier: trans_OFUT1 (raises the rate)
   rate = OFUT1_kf_OR4_2 * s1_trans_OFUT1 * s1_trans_sO2 / ((1 + s1_cis_sO0 / OFUT1_Km_OR4_2 + s1_medial_sO0 / OFUT1_Km_OR4_2 + s1_trans_sO0 / OFUT1_Km_OR4_2) * OFUT1_Km_OR4_2)
155. trans_reOR4_3: trans_;Notch_:8/Fa;Notch_:9/;Notch_:12 => trans_Fa;Notch_:8/Fa;Notch_:9/;Notch_:12
   modifier: trans_OFUT1 (raises the rate)
   rate = OFUT1_kf_OR4_3 * s1_trans_OFUT1 * s1_trans_sO3 / ((1 + s1_cis_sO0 / OFUT1_Km_OR4_3 + s1_medial_sO0 / OFUT1_Km_OR4_3 + s1_trans_sO0 / OFUT1_Km_OR4_3) * OFUT1_Km_OR4_3)
156. trans_reOR4_4: trans_;Notch_:8/Fa;Notch_:9/Fa;Notch_:12 => trans_Fa;Notch_:8/Fa;Notch_:9/Fa;Notch_:12
   modifier: trans_OFUT1 (raises the rate)
   rate = OFUT1_kf_OR4_4 * s1_trans_OFUT1 * s1_trans_sO4 / ((1 + s1_cis_sO0 / OFUT1_Km_OR4_4 + s1_medial_sO0 / OFUT1_Km_OR4_4 + s1_trans_sO0 / OFUT1_Km_OR4_4) * OFUT1_Km_OR4_4)
157. trans_reOR4_5: trans_;Notch_:8/Fa;Notch_:9/GNb3Fa;Notch_:12 => trans_Fa;Notch_:8/Fa;Notch_:9/GNb3Fa;Notch_:12
   modifier: trans_OFUT1 (raises the rate)
   rate = OFUT1_kf_OR4_5 * s1_trans_OFUT1 * s1_trans_sO5 / ((1 + s1_cis_sO0 / OFUT1_Km_OR4_5 + s1_medial_sO0 / OFUT1_Km_OR4_5 + s1_trans_sO0 / OFUT1_Km_OR4_5) * OFUT1_Km_OR4_5)
158. trans_reOR4_6: trans_;Notch_:8/GNb3Fa;Notch_:9/;Notch_:12 => trans_Fa;Notch_:8/GNb3Fa;Notch_:9/;Notch_:12
   modifier: trans_OFUT1 (raises the rate)
   rate = OFUT1_kf_OR4_6 * s1_trans_OFUT1 * s1_trans_sO6 / ((1 + s1_cis_sO0 / OFUT1_Km_OR4_6 + s1_medial_sO0 / OFUT1_Km_OR4_6 + s1_trans_sO0 / OFUT1_Km_OR4_6) * OFUT1_Km_OR4_6)
159. trans_reOR4_7: trans_;Notch_:8/GNb3Fa;Notch_:9/Fa;Notch_:12 => trans_Fa;Notch_:8/GNb3Fa;Notch_:9/Fa;Notch_:12
   modifier: trans_OFUT1 (raises the rate)
   rate = OFUT1_kf_OR4_7 * s1_trans_OFUT1 * s1_trans_sO7 / ((1 + s1_cis_sO0 / OFUT1_Km_OR4_7 + s1_medial_sO0 / OFUT1_Km_OR4_7 + s1_trans_sO0 / OFUT1_Km_OR4_7) * OFUT1_Km_OR4_7)
160. trans_reOR4_8: trans_;Notch_:8/GNb3Fa;Notch_:9/GNb3Fa;Notch_:12 => trans_Fa;Notch_:8/GNb3Fa;Notch_:9/GNb3Fa;Notch_:12
   modifier: trans_OFUT1 (raises the rate)
   rate = OFUT1_kf_OR4_8 * s1_trans_OFUT1 * s1_trans_sO8 / ((1 + s1_cis_sO0 / OFUT1_Km_OR4_8 + s1_medial_sO0 / OFUT1_Km_OR4_8 + s1_trans_sO0 / OFUT1_Km_OR4_8) * OFUT1_Km_OR4_8)
161. trans_reOR5_0: trans_Fa;Notch_:8/;Notch_:9/;Notch_:12 => trans_GNb3Fa;Notch_:8/;Notch_:9/;Notch_:12
   modifier: trans_Fringe (raises the rate)
   rate = Fringe_kf_OR5_0 * s1_trans_Fringe * s1_trans_sO9 / ((1 + s1_cis_sO3 / Fringe_Km_OR5_0 + s1_medial_sO3 / Fringe_Km_OR5_0 + s1_trans_sO3 / Fringe_Km_OR5_0) * Fringe_Km_OR5_0)
162. trans_reOR5_1: trans_Fa;Notch_:8/;Notch_:9/Fa;Notch_:12 => trans_GNb3Fa;Notch_:8/;Notch_:9/Fa;Notch_:12
   modifier: trans_Fringe (raises the rate)
   rate = Fringe_kf_OR5_1 * s1_trans_Fringe * s1_trans_sO10 / ((1 + s1_cis_sO3 / Fringe_Km_OR5_1 + s1_medial_sO3 / Fringe_Km_OR5_1 + s1_trans_sO3 / Fringe_Km_OR5_1) * Fringe_Km_OR5_1)
163. trans_reOR5_2: trans_Fa;Notch_:8/;Notch_:9/GNb3Fa;Notch_:12 => trans_GNb3Fa;Notch_:8/;Notch_:9/GNb3Fa;Notch_:12
   modifier: trans_Fringe (raises the rate)
   rate = Fringe_kf_OR5_2 * s1_trans_Fringe * s1_trans_sO11 / ((1 + s1_cis_sO3 / Fringe_Km_OR5_2 + s1_medial_sO3 / Fringe_Km_OR5_2 + s1_trans_sO3 / Fringe_Km_OR5_2) * Fringe_Km_OR5_2)
164. trans_reOR5_3: trans_Fa;Notch_:8/Fa;Notch_:9/;Notch_:12 => trans_GNb3Fa;Notch_:8/Fa;Notch_:9/;Notch_:12
   modifier: trans_Fringe (raises the rate)
   rate = Fringe_kf_OR5_3 * s1_trans_Fringe * s1_trans_sO12 / ((1 + s1_cis_sO3 / Fringe_Km_OR5_3 + s1_medial_sO3 / Fringe_Km_OR5_3 + s1_trans_sO3 / Fringe_Km_OR5_3) * Fringe_Km_OR5_3)
165. trans_reOR5_4: trans_Fa;Notch_:8/Fa;Notch_:9/Fa;Notch_:12 => trans_GNb3Fa;Notch_:8/Fa;Notch_:9/Fa;Notch_:12
   modifier: trans_Fringe (raises the rate)
   rate = Fringe_kf_OR5_4 * s1_trans_Fringe * s1_trans_sO13 / ((1 + s1_cis_sO3 / Fringe_Km_OR5_4 + s1_medial_sO3 / Fringe_Km_OR5_4 + s1_trans_sO3 / Fringe_Km_OR5_4) * Fringe_Km_OR5_4)
166. trans_reOR5_5: trans_Fa;Notch_:8/Fa;Notch_:9/GNb3Fa;Notch_:12 => trans_GNb3Fa;Notch_:8/Fa;Notch_:9/GNb3Fa;Notch_:12
   modifier: trans_Fringe (raises the rate)
   rate = Fringe_kf_OR5_5 * s1_trans_Fringe * s1_trans_sO14 / ((1 + s1_cis_sO3 / Fringe_Km_OR5_5 + s1_medial_sO3 / Fringe_Km_OR5_5 + s1_trans_sO3 / Fringe_Km_OR5_5) * Fringe_Km_OR5_5)
167. trans_reOR5_6: trans_Fa;Notch_:8/GNb3Fa;Notch_:9/;Notch_:12 => trans_GNb3Fa;Notch_:8/GNb3Fa;Notch_:9/;Notch_:12
   modifier: trans_Fringe (raises the rate)
   rate = Fringe_kf_OR5_6 * s1_trans_Fringe * s1_trans_sO15 / ((1 + s1_cis_sO3 / Fringe_Km_OR5_6 + s1_medial_sO3 / Fringe_Km_OR5_6 + s1_trans_sO3 / Fringe_Km_OR5_6) * Fringe_Km_OR5_6)
168. trans_reOR5_7: trans_Fa;Notch_:8/GNb3Fa;Notch_:9/Fa;Notch_:12 => trans_GNb3Fa;Notch_:8/GNb3Fa;Notch_:9/Fa;Notch_:12
   modifier: trans_Fringe (raises the rate)
   rate = Fringe_kf_OR5_7 * s1_trans_Fringe * s1_trans_sO16 / ((1 + s1_cis_sO3 / Fringe_Km_OR5_7 + s1_medial_sO3 / Fringe_Km_OR5_7 + s1_trans_sO3 / Fringe_Km_OR5_7) * Fringe_Km_OR5_7)
169. TGN_reOR0_0: TGN_;Notch_:8/;Notch_:9/;Notch_:12 => TGN_;Notch_:8/Fa;Notch_:9/;Notch_:12
   modifier: TGN_OFUT1 (raises the rate)
   rate = OFUT1_kf_OR0_0 * s1_TGN_OFUT1 * s1_TGN_sO0 / ((1 + s1_cis_sO0 / OFUT1_Km_OR0_0 + s1_medial_sO0 / OFUT1_Km_OR0_0 + s1_trans_sO0 / OFUT1_Km_OR0_0 + s1_TGN_sO0 / OFUT1_Km_OR0_0) * OFUT1_Km_OR0_0)
170. TGN_reOR0_1: TGN_;Notch_:8/;Notch_:9/Fa;Notch_:12 => TGN_;Notch_:8/Fa;Notch_:9/Fa;Notch_:12
   modifier: TGN_OFUT1 (raises the rate)
   rate = OFUT1_kf_OR0_1 * s1_TGN_OFUT1 * s1_TGN_sO1 / ((1 + s1_cis_sO0 / OFUT1_Km_OR0_1 + s1_medial_sO0 / OFUT1_Km_OR0_1 + s1_trans_sO0 / OFUT1_Km_OR0_1 + s1_TGN_sO0 / OFUT1_Km_OR0_1) * OFUT1_Km_OR0_1)
171. TGN_reOR0_2: TGN_;Notch_:8/;Notch_:9/GNb3Fa;Notch_:12 => TGN_;Notch_:8/Fa;Notch_:9/GNb3Fa;Notch_:12
   modifier: TGN_OFUT1 (raises the rate)
   rate = OFUT1_kf_OR0_2 * s1_TGN_OFUT1 * s1_TGN_sO2 / ((1 + s1_cis_sO0 / OFUT1_Km_OR0_2 + s1_medial_sO0 / OFUT1_Km_OR0_2 + s1_trans_sO0 / OFUT1_Km_OR0_2 + s1_TGN_sO0 / OFUT1_Km_OR0_2) * OFUT1_Km_OR0_2)
172. TGN_reOR0_3: TGN_Fa;Notch_:8/;Notch_:9/;Notch_:12 => TGN_Fa;Notch_:8/Fa;Notch_:9/;Notch_:12
   modifier: TGN_OFUT1 (raises the rate)
   rate = OFUT1_kf_OR0_3 * s1_TGN_OFUT1 * s1_TGN_sO9 / ((1 + s1_cis_sO0 / OFUT1_Km_OR0_3 + s1_medial_sO0 / OFUT1_Km_OR0_3 + s1_trans_sO0 / OFUT1_Km_OR0_3 + s1_TGN_sO0 / OFUT1_Km_OR0_3) * OFUT1_Km_OR0_3)
173. TGN_reOR0_4: TGN_Fa;Notch_:8/;Notch_:9/Fa;Notch_:12 => TGN_Fa;Notch_:8/Fa;Notch_:9/Fa;Notch_:12
   modifier: TGN_OFUT1 (raises the rate)
   rate = OFUT1_kf_OR0_4 * s1_TGN_OFUT1 * s1_TGN_sO10 / ((1 + s1_cis_sO0 / OFUT1_Km_OR0_4 + s1_medial_sO0 / OFUT1_Km_OR0_4 + s1_trans_sO0 / OFUT1_Km_OR0_4 + s1_TGN_sO0 / OFUT1_Km_OR0_4) * OFUT1_Km_OR0_4)
174. TGN_reOR0_5: TGN_Fa;Notch_:8/;Notch_:9/GNb3Fa;Notch_:12 => TGN_Fa;Notch_:8/Fa;Notch_:9/GNb3Fa;Notch_:12
   modifier: TGN_OFUT1 (raises the rate)
   rate = OFUT1_kf_OR0_5 * s1_TGN_OFUT1 * s1_TGN_sO11 / ((1 + s1_cis_sO0 / OFUT1_Km_OR0_5 + s1_medial_sO0 / OFUT1_Km_OR0_5 + s1_trans_sO0 / OFUT1_Km_OR0_5 + s1_TGN_sO0 / OFUT1_Km_OR0_5) * OFUT1_Km_OR0_5)
175. TGN_reOR0_6: TGN_GNb3Fa;Notch_:8/;Notch_:9/;Notch_:12 => TGN_GNb3Fa;Notch_:8/Fa;Notch_:9/;Notch_:12
   modifier: TGN_OFUT1 (raises the rate)
   rate = OFUT1_kf_OR0_6 * s1_TGN_OFUT1 * s1_TGN_sO18 / ((1 + s1_cis_sO0 / OFUT1_Km_OR0_6 + s1_medial_sO0 / OFUT1_Km_OR0_6 + s1_trans_sO0 / OFUT1_Km_OR0_6 + s1_TGN_sO0 / OFUT1_Km_OR0_6) * OFUT1_Km_OR0_6)
176. TGN_reOR0_7: TGN_GNb3Fa;Notch_:8/;Notch_:9/Fa;Notch_:12 => TGN_GNb3Fa;Notch_:8/Fa;Notch_:9/Fa;Notch_:12
   modifier: TGN_OFUT1 (raises the rate)
   rate = OFUT1_kf_OR0_7 * s1_TGN_OFUT1 * s1_TGN_sO19 / ((1 + s1_cis_sO0 / OFUT1_Km_OR0_7 + s1_medial_sO0 / OFUT1_Km_OR0_7 + s1_trans_sO0 / OFUT1_Km_OR0_7 + s1_TGN_sO0 / OFUT1_Km_OR0_7) * OFUT1_Km_OR0_7)
177. TGN_reOR0_8: TGN_GNb3Fa;Notch_:8/;Notch_:9/GNb3Fa;Notch_:12 => TGN_GNb3Fa;Notch_:8/Fa;Notch_:9/GNb3Fa;Notch_:12
   modifier: TGN_OFUT1 (raises the rate)
   rate = OFUT1_kf_OR0_8 * s1_TGN_OFUT1 * s1_TGN_sO20 / ((1 + s1_cis_sO0 / OFUT1_Km_OR0_8 + s1_medial_sO0 / OFUT1_Km_OR0_8 + s1_trans_sO0 / OFUT1_Km_OR0_8 + s1_TGN_sO0 / OFUT1_Km_OR0_8) * OFUT1_Km_OR0_8)
178. TGN_reOR1_0: TGN_;Notch_:8/Fa;Notch_:9/;Notch_:12 => TGN_;Notch_:8/GNb3Fa;Notch_:9/;Notch_:12
   modifier: TGN_Fringe (raises the rate)
   rate = Fringe_kf_OR1_0 * s1_TGN_Fringe * s1_TGN_sO3 / ((1 + s1_cis_sO3 / Fringe_Km_OR1_0 + s1_medial_sO3 / Fringe_Km_OR1_0 + s1_trans_sO3 / Fringe_Km_OR1_0 + s1_TGN_sO3 / Fringe_Km_OR1_0) * Fringe_Km_OR1_0)
179. TGN_reOR1_1: TGN_;Notch_:8/Fa;Notch_:9/Fa;Notch_:12 => TGN_;Notch_:8/GNb3Fa;Notch_:9/Fa;Notch_:12
   modifier: TGN_Fringe (raises the rate)
   rate = Fringe_kf_OR1_1 * s1_TGN_Fringe * s1_TGN_sO4 / ((1 + s1_cis_sO3 / Fringe_Km_OR1_1 + s1_medial_sO3 / Fringe_Km_OR1_1 + s1_trans_sO3 / Fringe_Km_OR1_1 + s1_TGN_sO3 / Fringe_Km_OR1_1) * Fringe_Km_OR1_1)
180. TGN_reOR1_2: TGN_;Notch_:8/Fa;Notch_:9/GNb3Fa;Notch_:12 => TGN_;Notch_:8/GNb3Fa;Notch_:9/GNb3Fa;Notch_:12
   modifier: TGN_Fringe (raises the rate)
   rate = Fringe_kf_OR1_2 * s1_TGN_Fringe * s1_TGN_sO5 / ((1 + s1_cis_sO3 / Fringe_Km_OR1_2 + s1_medial_sO3 / Fringe_Km_OR1_2 + s1_trans_sO3 / Fringe_Km_OR1_2 + s1_TGN_sO3 / Fringe_Km_OR1_2) * Fringe_Km_OR1_2)
181. TGN_reOR1_3: TGN_Fa;Notch_:8/Fa;Notch_:9/;Notch_:12 => TGN_Fa;Notch_:8/GNb3Fa;Notch_:9/;Notch_:12
   modifier: TGN_Fringe (raises the rate)
   rate = Fringe_kf_OR1_3 * s1_TGN_Fringe * s1_TGN_sO12 / ((1 + s1_cis_sO3 / Fringe_Km_OR1_3 + s1_medial_sO3 / Fringe_Km_OR1_3 + s1_trans_sO3 / Fringe_Km_OR1_3 + s1_TGN_sO3 / Fringe_Km_OR1_3) * Fringe_Km_OR1_3)
182. TGN_reOR1_4: TGN_Fa;Notch_:8/Fa;Notch_:9/Fa;Notch_:12 => TGN_Fa;Notch_:8/GNb3Fa;Notch_:9/Fa;Notch_:12
   modifier: TGN_Fringe (raises the rate)
   rate = Fringe_kf_OR1_4 * s1_TGN_Fringe * s1_TGN_sO13 / ((1 + s1_cis_sO3 / Fringe_Km_OR1_4 + s1_medial_sO3 / Fringe_Km_OR1_4 + s1_trans_sO3 / Fringe_Km_OR1_4 + s1_TGN_sO3 / Fringe_Km_OR1_4) * Fringe_Km_OR1_4)
183. TGN_reOR1_5: TGN_Fa;Notch_:8/Fa;Notch_:9/GNb3Fa;Notch_:12 => TGN_Fa;Notch_:8/GNb3Fa;Notch_:9/GNb3Fa;Notch_:12
   modifier: TGN_Fringe (raises the rate)
   rate = Fringe_kf_OR1_5 * s1_TGN_Fringe * s1_TGN_sO14 / ((1 + s1_cis_sO3 / Fringe_Km_OR1_5 + s1_medial_sO3 / Fringe_Km_OR1_5 + s1_trans_sO3 / Fringe_Km_OR1_5 + s1_TGN_sO3 / Fringe_Km_OR1_5) * Fringe_Km_OR1_5)
184. TGN_reOR1_6: TGN_GNb3Fa;Notch_:8/Fa;Notch_:9/;Notch_:12 => TGN_GNb3Fa;Notch_:8/GNb3Fa;Notch_:9/;Notch_:12
   modifier: TGN_Fringe (raises the rate)
   rate = Fringe_kf_OR1_6 * s1_TGN_Fringe * s1_TGN_sO21 / ((1 + s1_cis_sO3 / Fringe_Km_OR1_6 + s1_medial_sO3 / Fringe_Km_OR1_6 + s1_trans_sO3 / Fringe_Km_OR1_6 + s1_TGN_sO3 / Fringe_Km_OR1_6) * Fringe_Km_OR1_6)
185. TGN_reOR1_7: TGN_GNb3Fa;Notch_:8/Fa;Notch_:9/Fa;Notch_:12 => TGN_GNb3Fa;Notch_:8/GNb3Fa;Notch_:9/Fa;Notch_:12
   modifier: TGN_Fringe (raises the rate)
   rate = Fringe_kf_OR1_7 * s1_TGN_Fringe * s1_TGN_sO22 / ((1 + s1_cis_sO3 / Fringe_Km_OR1_7 + s1_medial_sO3 / Fringe_Km_OR1_7 + s1_trans_sO3 / Fringe_Km_OR1_7 + s1_TGN_sO3 / Fringe_Km_OR1_7) * Fringe_Km_OR1_7)
186. TGN_reOR2_0: TGN_;Notch_:8/;Notch_:9/;Notch_:12 => TGN_;Notch_:8/;Notch_:9/Fa;Notch_:12
   modifier: TGN_OFUT1 (raises the rate)
   rate = OFUT1_kf_OR2_0 * s1_TGN_OFUT1 * s1_TGN_sO0 / ((1 + s1_cis_sO0 / OFUT1_Km_OR2_0 + s1_medial_sO0 / OFUT1_Km_OR2_0 + s1_trans_sO0 / OFUT1_Km_OR2_0 + s1_TGN_sO0 / OFUT1_Km_OR2_0) * OFUT1_Km_OR2_0)
187. TGN_reOR2_1: TGN_;Notch_:8/Fa;Notch_:9/;Notch_:12 => TGN_;Notch_:8/Fa;Notch_:9/Fa;Notch_:12
   modifier: TGN_OFUT1 (raises the rate)
   rate = OFUT1_kf_OR2_1 * s1_TGN_OFUT1 * s1_TGN_sO3 / ((1 + s1_cis_sO0 / OFUT1_Km_OR2_1 + s1_medial_sO0 / OFUT1_Km_OR2_1 + s1_trans_sO0 / OFUT1_Km_OR2_1 + s1_TGN_sO0 / OFUT1_Km_OR2_1) * OFUT1_Km_OR2_1)
188. TGN_reOR2_2: TGN_;Notch_:8/GNb3Fa;Notch_:9/;Notch_:12 => TGN_;Notch_:8/GNb3Fa;Notch_:9/Fa;Notch_:12
   modifier: TGN_OFUT1 (raises the rate)
   rate = OFUT1_kf_OR2_2 * s1_TGN_OFUT1 * s1_TGN_sO6 / ((1 + s1_cis_sO0 / OFUT1_Km_OR2_2 + s1_medial_sO0 / OFUT1_Km_OR2_2 + s1_trans_sO0 / OFUT1_Km_OR2_2 + s1_TGN_sO0 / OFUT1_Km_OR2_2) * OFUT1_Km_OR2_2)
189. TGN_reOR2_3: TGN_Fa;Notch_:8/;Notch_:9/;Notch_:12 => TGN_Fa;Notch_:8/;Notch_:9/Fa;Notch_:12
   modifier: TGN_OFUT1 (raises the rate)
   rate = OFUT1_kf_OR2_3 * s1_TGN_OFUT1 * s1_TGN_sO9 / ((1 + s1_cis_sO0 / OFUT1_Km_OR2_3 + s1_medial_sO0 / OFUT1_Km_OR2_3 + s1_trans_sO0 / OFUT1_Km_OR2_3 + s1_TGN_sO0 / OFUT1_Km_OR2_3) * OFUT1_Km_OR2_3)
190. TGN_reOR2_4: TGN_Fa;Notch_:8/Fa;Notch_:9/;Notch_:12 => TGN_Fa;Notch_:8/Fa;Notch_:9/Fa;Notch_:12
   modifier: TGN_OFUT1 (raises the rate)
   rate = OFUT1_kf_OR2_4 * s1_TGN_OFUT1 * s1_TGN_sO12 / ((1 + s1_cis_sO0 / OFUT1_Km_OR2_4 + s1_medial_sO0 / OFUT1_Km_OR2_4 + s1_trans_sO0 / OFUT1_Km_OR2_4 + s1_TGN_sO0 / OFUT1_Km_OR2_4) * OFUT1_Km_OR2_4)
191. TGN_reOR2_5: TGN_Fa;Notch_:8/GNb3Fa;Notch_:9/;Notch_:12 => TGN_Fa;Notch_:8/GNb3Fa;Notch_:9/Fa;Notch_:12
   modifier: TGN_OFUT1 (raises the rate)
   rate = OFUT1_kf_OR2_5 * s1_TGN_OFUT1 * s1_TGN_sO15 / ((1 + s1_cis_sO0 / OFUT1_Km_OR2_5 + s1_medial_sO0 / OFUT1_Km_OR2_5 + s1_trans_sO0 / OFUT1_Km_OR2_5 + s1_TGN_sO0 / OFUT1_Km_OR2_5) * OFUT1_Km_OR2_5)
192. TGN_reOR2_6: TGN_GNb3Fa;Notch_:8/;Notch_:9/;Notch_:12 => TGN_GNb3Fa;Notch_:8/;Notch_:9/Fa;Notch_:12
   modifier: TGN_OFUT1 (raises the rate)
   rate = OFUT1_kf_OR2_6 * s1_TGN_OFUT1 * s1_TGN_sO18 / ((1 + s1_cis_sO0 / OFUT1_Km_OR2_6 + s1_medial_sO0 / OFUT1_Km_OR2_6 + s1_trans_sO0 / OFUT1_Km_OR2_6 + s1_TGN_sO0 / OFUT1_Km_OR2_6) * OFUT1_Km_OR2_6)
193. TGN_reOR2_7: TGN_GNb3Fa;Notch_:8/Fa;Notch_:9/;Notch_:12 => TGN_GNb3Fa;Notch_:8/Fa;Notch_:9/Fa;Notch_:12
   modifier: TGN_OFUT1 (raises the rate)
   rate = OFUT1_kf_OR2_7 * s1_TGN_OFUT1 * s1_TGN_sO21 / ((1 + s1_cis_sO0 / OFUT1_Km_OR2_7 + s1_medial_sO0 / OFUT1_Km_OR2_7 + s1_trans_sO0 / OFUT1_Km_OR2_7 + s1_TGN_sO0 / OFUT1_Km_OR2_7) * OFUT1_Km_OR2_7)
194. TGN_reOR2_8: TGN_GNb3Fa;Notch_:8/GNb3Fa;Notch_:9/;Notch_:12 => TGN_GNb3Fa;Notch_:8/GNb3Fa;Notch_:9/Fa;Notch_:12
   modifier: TGN_OFUT1 (raises the rate)
   rate = OFUT1_kf_OR2_8 * s1_TGN_OFUT1 * s1_TGN_sO24 / ((1 + s1_cis_sO0 / OFUT1_Km_OR2_8 + s1_medial_sO0 / OFUT1_Km_OR2_8 + s1_trans_sO0 / OFUT1_Km_OR2_8 + s1_TGN_sO0 / OFUT1_Km_OR2_8) * OFUT1_Km_OR2_8)
195. TGN_reOR3_0: TGN_;Notch_:8/;Notch_:9/Fa;Notch_:12 => TGN_;Notch_:8/;Notch_:9/GNb3Fa;Notch_:12
   modifier: TGN_Fringe (raises the rate)
   rate = Fringe_kf_OR3_0 * s1_TGN_Fringe * s1_TGN_sO1 / ((1 + s1_cis_sO3 / Fringe_Km_OR3_0 + s1_medial_sO3 / Fringe_Km_OR3_0 + s1_trans_sO3 / Fringe_Km_OR3_0 + s1_TGN_sO3 / Fringe_Km_OR3_0) * Fringe_Km_OR3_0)
196. TGN_reOR3_1: TGN_;Notch_:8/Fa;Notch_:9/Fa;Notch_:12 => TGN_;Notch_:8/Fa;Notch_:9/GNb3Fa;Notch_:12
   modifier: TGN_Fringe (raises the rate)
   rate = Fringe_kf_OR3_1 * s1_TGN_Fringe * s1_TGN_sO4 / ((1 + s1_cis_sO3 / Fringe_Km_OR3_1 + s1_medial_sO3 / Fringe_Km_OR3_1 + s1_trans_sO3 / Fringe_Km_OR3_1 + s1_TGN_sO3 / Fringe_Km_OR3_1) * Fringe_Km_OR3_1)
197. TGN_reOR3_2: TGN_;Notch_:8/GNb3Fa;Notch_:9/Fa;Notch_:12 => TGN_;Notch_:8/GNb3Fa;Notch_:9/GNb3Fa;Notch_:12
   modifier: TGN_Fringe (raises the rate)
   rate = Fringe_kf_OR3_2 * s1_TGN_Fringe * s1_TGN_sO7 / ((1 + s1_cis_sO3 / Fringe_Km_OR3_2 + s1_medial_sO3 / Fringe_Km_OR3_2 + s1_trans_sO3 / Fringe_Km_OR3_2 + s1_TGN_sO3 / Fringe_Km_OR3_2) * Fringe_Km_OR3_2)
198. TGN_reOR3_3: TGN_Fa;Notch_:8/;Notch_:9/Fa;Notch_:12 => TGN_Fa;Notch_:8/;Notch_:9/GNb3Fa;Notch_:12
   modifier: TGN_Fringe (raises the rate)
   rate = Fringe_kf_OR3_3 * s1_TGN_Fringe * s1_TGN_sO10 / ((1 + s1_cis_sO3 / Fringe_Km_OR3_3 + s1_medial_sO3 / Fringe_Km_OR3_3 + s1_trans_sO3 / Fringe_Km_OR3_3 + s1_TGN_sO3 / Fringe_Km_OR3_3) * Fringe_Km_OR3_3)
199. TGN_reOR3_4: TGN_Fa;Notch_:8/Fa;Notch_:9/Fa;Notch_:12 => TGN_Fa;Notch_:8/Fa;Notch_:9/GNb3Fa;Notch_:12
   modifier: TGN_Fringe (raises the rate)
   rate = Fringe_kf_OR3_4 * s1_TGN_Fringe * s1_TGN_sO13 / ((1 + s1_cis_sO3 / Fringe_Km_OR3_4 + s1_medial_sO3 / Fringe_Km_OR3_4 + s1_trans_sO3 / Fringe_Km_OR3_4 + s1_TGN_sO3 / Fringe_Km_OR3_4) * Fringe_Km_OR3_4)
200. TGN_reOR3_5: TGN_Fa;Notch_:8/GNb3Fa;Notch_:9/Fa;Notch_:12 => TGN_Fa;Notch_:8/GNb3Fa;Notch_:9/GNb3Fa;Notch_:12
   modifier: TGN_Fringe (raises the rate)
   rate = Fringe_kf_OR3_5 * s1_TGN_Fringe * s1_TGN_sO16 / ((1 + s1_cis_sO3 / Fringe_Km_OR3_5 + s1_medial_sO3 / Fringe_Km_OR3_5 + s1_trans_sO3 / Fringe_Km_OR3_5 + s1_TGN_sO3 / Fringe_Km_OR3_5) * Fringe_Km_OR3_5)
201. TGN_reOR3_6: TGN_GNb3Fa;Notch_:8/;Notch_:9/Fa;Notch_:12 => TGN_GNb3Fa;Notch_:8/;Notch_:9/GNb3Fa;Notch_:12
   modifier: TGN_Fringe (raises the rate)
   rate = Fringe_kf_OR3_6 * s1_TGN_Fringe * s1_TGN_sO19 / ((1 + s1_cis_sO3 / Fringe_Km_OR3_6 + s1_medial_sO3 / Fringe_Km_OR3_6 + s1_trans_sO3 / Fringe_Km_OR3_6 + s1_TGN_sO3 / Fringe_Km_OR3_6) * Fringe_Km_OR3_6)
202. TGN_reOR3_7: TGN_GNb3Fa;Notch_:8/Fa;Notch_:9/Fa;Notch_:12 => TGN_GNb3Fa;Notch_:8/Fa;Notch_:9/GNb3Fa;Notch_:12
   modifier: TGN_Fringe (raises the rate)
   rate = Fringe_kf_OR3_7 * s1_TGN_Fringe * s1_TGN_sO22 / ((1 + s1_cis_sO3 / Fringe_Km_OR3_7 + s1_medial_sO3 / Fringe_Km_OR3_7 + s1_trans_sO3 / Fringe_Km_OR3_7 + s1_TGN_sO3 / Fringe_Km_OR3_7) * Fringe_Km_OR3_7)
203. TGN_reOR4_0: TGN_;Notch_:8/;Notch_:9/;Notch_:12 => TGN_Fa;Notch_:8/;Notch_:9/;Notch_:12
   modifier: TGN_OFUT1 (raises the rate)
   rate = OFUT1_kf_OR4_0 * s1_TGN_OFUT1 * s1_TGN_sO0 / ((1 + s1_cis_sO0 / OFUT1_Km_OR4_0 + s1_medial_sO0 / OFUT1_Km_OR4_0 + s1_trans_sO0 / OFUT1_Km_OR4_0 + s1_TGN_sO0 / OFUT1_Km_OR4_0) * OFUT1_Km_OR4_0)
204. TGN_reOR4_1: TGN_;Notch_:8/;Notch_:9/Fa;Notch_:12 => TGN_Fa;Notch_:8/;Notch_:9/Fa;Notch_:12
   modifier: TGN_OFUT1 (raises the rate)
   rate = OFUT1_kf_OR4_1 * s1_TGN_OFUT1 * s1_TGN_sO1 / ((1 + s1_cis_sO0 / OFUT1_Km_OR4_1 + s1_medial_sO0 / OFUT1_Km_OR4_1 + s1_trans_sO0 / OFUT1_Km_OR4_1 + s1_TGN_sO0 / OFUT1_Km_OR4_1) * OFUT1_Km_OR4_1)
205. TGN_reOR4_2: TGN_;Notch_:8/;Notch_:9/GNb3Fa;Notch_:12 => TGN_Fa;Notch_:8/;Notch_:9/GNb3Fa;Notch_:12
   modifier: TGN_OFUT1 (raises the rate)
   rate = OFUT1_kf_OR4_2 * s1_TGN_OFUT1 * s1_TGN_sO2 / ((1 + s1_cis_sO0 / OFUT1_Km_OR4_2 + s1_medial_sO0 / OFUT1_Km_OR4_2 + s1_trans_sO0 / OFUT1_Km_OR4_2 + s1_TGN_sO0 / OFUT1_Km_OR4_2) * OFUT1_Km_OR4_2)